Organism: Staphylococcus aureus (strain USA300 / TCH1516)

Sub-pathway: deamido-NAD(+) from nicotinate D-ribonucleotide
Step 1 of 1: Probable nicotinate-nucleotide adenylyltransferase, gene nadD (USA300HOU_1595), UniProt A8Z4D3, EC 2.7.7.18
  nicotinate beta-D-ribonucleotide + ATP + H(+) = deamido-NAD(+) + diphosphate [RHEA:22860]
  Evidence for the pathway: by sequence model

Sub-pathway: NAD(+) from deamido-NAD(+) (ammonia route)
Step 1 of 1: NH(3)-dependent NAD(+) synthetase, gene nadE (USA300HOU_1914), UniProt A8Z2S7, EC 6.3.1.5
  deamido-NAD(+) + NH4(+) + ATP = AMP + diphosphate + NAD(+) + H(+) [RHEA:21188]
  Evidence for the pathway: by sequence model

Pathway: NAD(+) biosynthesis (cofactor biosynthesis) in Staphylococcus aureus (strain USA300 / TCH1516).
